Pathway figure: Exosomal diagnostic biomarkers in mind and volition disorders
Paper: Exosomes in the Diagnosis of Neuropsychiatric Diseases: A Review. Song Wu, et al. Biology (Basel). 2024 Jun;13(6). PMC11200774, F2
Possible Homo sapiens genes, matched automatically to the figure's text: MIR107, MIR497, BCL2, BCL2L2, PARK7, MTOR

Caption: Potential exosomal diagnostic biomarkers in mind and volition disorders. Abnormal expression of miRNAs associated with apoptosis, oxidative stress, and insulin pathways was detected in patients with SCZ. Note: Light green boxes represent exosomal biomarkers; red font represents increased expression; green font represents decreased expression. miR: microRNA/miRNA; bcl-2: B-cell lymphoma 2; bcl-w: B-cell lymphoma w; DJ-1/PARK7: human protein deglycase, encoding by the PARK7 gene; ROS: reactive oxygen species; (pS2448-mTOR)/m-TOR: the ratio of the ratio of phosphorylated mammalian target of rapamycin (pS2448-mTOR) to total mammalian target of rapamycin to total mammalian target of rapamycin
